# AT5G08415, lipoyl synthase (Arabidopsis thaliana)

Lipid-related gene in the LIPID MAPS Proteome Database (LMP010558). Gene ID 830740. UniProt Q8LEE8.

Alternate names: lipoyl synthase
EC Number: 2.8.1.8
Catalytic Activity: Protein N(6)-(octanoyl)lysine + 2 sulfur- (sulfur carrier) + 2 S-adenosyl-L-methionine = protein N(6)- (lipoyl)lysine + 2 (sulfur carrier) + 2 L-methionine + 2 5'- deoxyadenosine. {ECO:0000255 HAMAP-Rule:MF_03129}.
Cofactor: Name=[4Fe-4S] cluster; Xref=ChEBI:CHEBI:49883; Evidence={ECO:0000255 HAMAP-Rule:MF_03129}; Note=Binds 2 [4Fe-4S] clusters per subunit. One cluster is coordinated with 3 cysteines and an exchangeable S-adenosyl-L- methionine. {ECO:0000255 HAMAP-Rule:MF_03129};
Function: Catalyzes the radical-mediated insertion of two sulfur atoms into the C-6 and C-8 positions of the octanoyl moiety bound to the lipoyl domains of lipoate-dependent enzymes, thereby converting the octanoylated domains into lipoylated derivatives. {ECO:0000255 HAMAP-Rule:MF_03129, ECO:0000269 PubMed:12062419}.
Pathway: Protein modification; protein lipoylation via endogenous pathway; protein N(6)-(lipoyl)lysine from octanoyl-[acyl-carrier- protein]: step 2/2. {ECO:0000255 HAMAP-Rule:MF_03129}.
Similarity: Belongs to the radical SAM superfamily. Lipoyl synthase family. {ECO:0000255 HAMAP-Rule:MF_03129}.
Subcellular Location: Plastid, chloroplast {ECO:0000255 HAMAP- Rule:MF_03129, ECO:0000269 PubMed:12062419}.
Tissue Specificity: Expressed in roots, leaves and flowers. {ECO:0000269 PubMed:12062419}.
KEGG pathways: Lipoic acid metabolism; Metabolic pathways
GO function: 4 iron, 4 sulfur cluster binding (IEA); lipoate synthase activity (IEA); metal ion binding (IEA)
GO process: protein lipoylation (IEA)
GO component: chloroplast (IEA)
Domains: Aldolase-type TIM barrel; Elongator protein 3/MiaB/NifB; Lipoyl synthase; Lipoyl synthase, chloroplastic; Radical SAM